4-hydroxy-6-methylpretetramide 12a-monooxygenase
EC 1.14.13.233
Class: Oxidoreductases > Acting on paired donors, with incorporation or reduction of molecular oxygen > With NADH or NADPH as one donor, and incorporation of one atom of oxygen into the other donor
Systematic name: 4-hydroxy-6-methylpretetramide,NADPH:oxygen oxidoreductase (12a-hydroxylating)
Also called: oxyL (gene name)

Reaction
- 4-hydroxy-6-methylpretetramide + NADPH + H+ + O2 = 4-de(dimethylamino)-4-oxoanhydrotetracycline + NADP+ + H2O

Reactions in KEGG
- 6-Methylpretetramide + 2 NADPH + 2 H+ + 2 Oxygen <=> 4-Keto-anhydrotetracycline + 2 NADP+ + 2 H2O (R09190)
- 4-Hydroxy-6-methylpretetramide + NADPH + Oxygen + H+ <=> 4-Keto-anhydrotetracycline + NADP+ + H2O (R05462)

Substrates
- 4-hydroxy-6-methylpretetramide; NADPH; H+; O2

Products
- 4-de(dimethylamino)-4-oxoanhydrotetracycline; NADP+; H2O

Pathways
- Tetracycline biosynthesis (map00253)
- Biosynthesis of type II polyketide products (map01057)
- Metabolic pathways (map01100)
- Biosynthesis of secondary metabolites (map01110)

Comment
- Contains FAD. The enzyme, characterized from the bacterium Streptomyces rimosus, participates in the biosynthesis of tetracycline antibiotics. The enzyme is bifunctional, and can also catalyse EC 1.14.13.232, 6-methylpretetramide 4-monooxygenase.

Orthologs
- 6-methylpretetramide 4-monooxygenase / 4-hydroxy-6-methylpretetramide 12a-monooxygenase (oxyL, K14252)

History
- EC 1.14.13.233 created 2016

References
- Zhang W et al. Identifying the minimal enzymes required for anhydrotetracycline biosynthesis. J Am Chem Soc 130:6068-9 (2008) PMID:18422316
